One subsystem of Sco-GEM, a genome-scale metabolic model of Streptomyces coelicolor A3(2): 16 reactions and 65 genes.
The model file names no subsystems; reactions are grouped by the subsystem or pathway that their identifiers have in BiGG, VMH, KEGG or MetaCyc, so a group may be only a fragment of its pathway.

1. Glycerol-3-phosphate dehydrogenase, EC 1.1.5.3
   Glycerol 3-phosphate + Ubiquinone → Dihydroxyacetone phosphate + ubiquinol-8  (cytoplasm)
   Genes: SCO0670 or SCI52.03 or SCD63.06 or (SC8F11.31 and SC8F11.32)
   Rhea 28758; KEGG R08657; MetaNetX MNXR99880, MNXR112172

2. NADH dehydrogenase (ubiquinone), EC 1.6.5.3
   H+ + NADH + Ubiquinone → NAD+ + ubiquinol-8  (cytoplasm)
   Genes: SCO4562 and SCO4599 and SCO4563 and SCO4564 and SCO3392 and SCO4565 and SCO4566 and SCO4600 and SCO4567 and SC4B5.10c and SCO4568 and SCO4569 and SCO4602 and SCO4570 and SCO4603 and SCO4571 and SCO4604 and SCO4572 and SCO4605 and SCO4573 and SCO4606 and SC6F7.07 and SCO4574 and SCO4607 and SCO4575 and SCO4608
   Rhea 23155; KEGG R02163; MetaNetX MNXR101870

3. NAD transhydrogenase, EC 1.6.1.2
   NAD+ + NADPH ⇌ NADH + NADP+  (cytoplasm)
   Genes: SCO7622 and pntA
   Rhea 11695; KEGG R00112; MetaNetX MNXR101898

4. thioredoxin reductase (NADPH), EC 1.8.1.9
   H+ + NADPH + Oxidized thioredoxin ⇌ NADP+ + Reduced thioredoxin  (cytoplasm)
   Genes: (SCO3890 or trxB2 or SC5F8.08c) and (SCO0885 or SCO3889 or SCO5419 or SCO5438)
   KEGG R02016; MetaNetX MNXR104766

5. ATP synthase (four protons for one ATP), EC 3.6.3.14
   ADP [cytoplasm] + 4 H+ [extracellular] + Phosphate [cytoplasm] ⇌ ATP [cytoplasm] + H2O [cytoplasm] + 3 H+ [cytoplasm]
   Genes: SCO5369 and SCO5368 and SCO5367 and atpC and SCO5373 and SCO5372 and SCO5371 and SCO5370 and SCO5366
   Rhea 13068; KEGG R00086; MetaNetX MNXR96136, MNXR96131

6. NAD(P) transhydrogenase, EC 1.6.1.2
   2 H+ [extracellular] + NADH [cytoplasm] + NADP+ [cytoplasm] → 2 H+ [cytoplasm] + NAD+ [cytoplasm] + NADPH [cytoplasm]
   Genes: SCO7622 and pntA
   Rhea 11695; KEGG R00112; MetaNetX MNXR101898, MNXR104805

7. fumarate reductase(2-demthylmenaquinone-9), EC 1.3.99.1
   Demethylmenaquinol + Fumarate → 2-Demethylmenaquinone + Succinate  (cytoplasm)
   MetaNetX MNXR99639

8. glycerol-3-phosphate 9demethylmenaquinone-9), EC 1.1.99.5
   2-Demethylmenaquinone + Glycerol 3-phosphate → Demethylmenaquinol + Dihydroxyacetone phosphate  (cytoplasm)
   MetaNetX MNXR99882

9. Glycolate oxidase
   2-Demethylmenaquinone + Glycolate → Demethylmenaquinol + Glyoxylate  (cytoplasm)
   MetaNetX MNXR100341

10. NADH dehydrogenase(demethylmenaquinone-9; 0 protons)
   2-Demethylmenaquinone + H+ + NADH → Demethylmenaquinol + NAD+  (cytoplasm)
   MetaNetX MNXR101876

11. NADPH Quinone reductase
   2-Demethylmenaquinone + H+ + NADPH → Demethylmenaquinol + NADP+  (cytoplasm)
   Genes: G_SCO3823
   MetaNetX MNXR101893

12. NADH dehydrogenase (demethylmenaquinone-9; 3 protons), EC 1.6.5.3
   2-Demethylmenaquinone [cytoplasm] + 4 H+ [cytoplasm] + NADH [cytoplasm] → Demethylmenaquinol [cytoplasm] + 3 H+ [extracellular] + NAD+ [cytoplasm]
   MetaNetX MNXR101875

13. glycerol-3-phosphate dehydrogenase (menaquinone-9), EC 1.1.99.5
   Glycerol 3-phosphate + Menaquinone 9 → Dihydroxyacetone phosphate + Menaquinol 9  (cytoplasm)
   Genes: SCO0670 or SCI52.03 or SCD63.06 or (SC8F11.31 and SC8F11.32)
   MetaNetX MNXR99881

14. quinol monooxygenase (menaquinol 9)
   Menaquinol 9 + 2 O2 → 2 H+ + Menaquinone 9 + 2 Superoxide anion  (cytoplasm)
   Genes: none (spontaneous)
   MetaNetX MNXR103393

15. Nitrate reductase (menaquinol-9), EC 1.7.99.4
   2 H+ [cytoplasm] + Menaquinol 9 [cytoplasm] + Nitrate [cytoplasm] → H2O [cytoplasm] + 2 H+ [extracellular] + Menaquinone 9 [cytoplasm] + Nitrite [cytoplasm]
   Genes: (narG2 and narH2 and narJ2 and narI2) or (SCO4947 and SCO4948 and SCO4949 and SCO4950) or (narI and narJ and narH and narG) or SC7A8.12
   MetaNetX MNXR101988

16. nitrite Reductase (NADH), EC 1.7.1.15
   5 H+ + 3 NADH + Nitrite → 2 H2O + 3 NAD+ + Ammonium  (cytoplasm)
   Genes: SCO2487 and SCO2488
   Rhea 24631; KEGG R00787; MetaNetX MNXR102062

Genes: SCO0670, SCI52.03, SCD63.06, SC8F11.31, SC8F11.32, SCO4562, SCO4599, SCO4563, SCO4564, SCO3392, SCO4565, SCO4566, SCO4600, SCO4567, SC4B5.10c, SCO4568, SCO4569, SCO4602, SCO4570, SCO4603, SCO4571, SCO4604, SCO4572, SCO4605, SCO4573, SCO4606, SC6F7.07, SCO4574, SCO4607, SCO4575, SCO4608, G_SCO3823, SCO7622, pntA, SCO2487, SCO2488, SCO3890, trxB2, SC5F8.08c, SCO0885, SCO3889, SCO5419, SCO5438, SCO5369, SCO5368, SCO5367, atpC, SCO5373, SCO5372, SCO5371, SCO5370, SCO5366, narG2, narH2, narJ2, narI2, SCO4947, SCO4948, SCO4949, SCO4950, narI, narJ, narH, narG, SC7A8.12

Subsystem: Oxidative Phosphorylation